Pathway figure: Mathematical Modeling Reveals That Sucrose Regulates Leaf Senescence via Dynamic Sugar Signaling Pathways
Paper: Mathematical Modeling Reveals That Sucrose Regulates Leaf Senescence via Dynamic Sugar Signaling Pathways. Muhammad Asim, et al. Int J Mol Sci. 2022 Jun;23(12):6498. PMC9223756, F5

Caption: Schematic illustration of sugar metabolism and senescence induction in detached N. tabacum YL (A) and FEL (B) discs in response to exogenous sucrose (Suc) application. The schematic model represents simulated metabolite dynamics induced by external Suc application. This includes Suc breakdown and absorption by the detached leaf discs, metabolism via dynamic sugar signaling (specifically G6P-HXK and T6P-SnRK), and signaling pathway regulation in detached YL and FEL discs during induced senescence.
